EC 2.7.4.3: adenylate kinase (part 2 of 2)

Other names: adenylic kinase; adenylokinase; myokinase
Class: Transferases (EC 2.-.-.-) > Transferring phosphorus-containing groups (EC 2.7.-.-) > Phosphotransferases with a phosphate group as acceptor (EC 2.7.4.-)
Reaction catalysed:
- AMP + ATP = 2 ADP
Rhea reactions: AMP + ATP = 2 ADP (RHEA:12973)
Comments:
- Inorganic triphosphate can also act as donor.
Cofactors recorded on its proteins: Mg(2+) (12)
Pathways recorded on its proteins:
- Purine metabolism; AMP biosynthesis via salvage pathway; AMP from ADP (713)
- Purine metabolism; purine nucleotide biosynthesis (2)

- Maricaulis maris (strain MCS10) (Caulobacter maris): adk (Q0ANS1)
- Maridesulfovibrio salexigens (strain ATCC 14822 / DSM 2638 / NCIMB 8403 / VKM B-1763) (Desulfovibrio salexigens): adk (C6BV58)
- Marinobacter nauticus (strain ATCC 700491 / DSM 11845 / VT8) (Marinobacter aquaeolei): adk (A1U2U2)
- Marinomonas sp. (strain MWYL1): adk (A6VUQ6)
- Mesocricetus auratus (Golden hamster): Ak1 (P86195)
- Mesomycoplasma hyopneumoniae (strain 232) (Mycoplasma hyopneumoniae): adk (Q601J4)
- Mesomycoplasma hyopneumoniae (strain 7448) (Mycoplasma hyopneumoniae): adk (Q4A8J1)
- Mesomycoplasma hyopneumoniae (strain J / ATCC 25934 / NCTC 10110) (Mycoplasma hyopneumoniae): adk (Q4AAG0)
- Mesoplasma florum (strain ATCC 33453 / NBRC 100688 / NCTC 11704 / L1) (Acholeplasma florum): adk (Q6F1X3)
- Mesorhizobium japonicum (strain LMG 29417 / CECT 9101 / MAFF 303099) (Mesorhizobium loti (strain MAFF 303099)): adk (Q98N36)
- Metallosphaera sedula (strain ATCC 51363 / DSM 5348 / JCM 9185 / NBRC 15509 / TH2): Msed_2172 (A4YIQ9)
- Methanocaldococcus jannaschii (strain ATCC 43067 / DSM 2661 / JAL-1 / JCM 10045 / NBRC 100440) (Methanococcus jannaschii): MJ1050 (Q58450), adkA (P43409)
- Methanocella arvoryzae (strain DSM 22066 / NBRC 105507 / MRE50): adk (Q0W1W4)
- Methanococcoides burtonii (strain DSM 6242 / NBRC 107633 / OCM 468 / ACE-M): adk (Q12ZS7)
- Methanococcus aeolicus (strain ATCC BAA-1280 / DSM 17508 / OCM 812 / Nankai-3): adkA (A6UW35)
- Methanococcus maripaludis (strain C5 / ATCC BAA-1333): adkA (A4FXE7)
- Methanococcus maripaludis (strain C6 / ATCC BAA-1332): adkA (A9AAR7)
- Methanococcus maripaludis (strain C7 / ATCC BAA-1331): MmarC7_0782 (A6VHC3), adkA (A6VFX9)
- Methanococcus maripaludis (strain DSM 14266 / JCM 13030 / NBRC 101832 / S2 / LL): adkA (Q6LYG0)
- Methanococcus vannielii (strain ATCC 35089 / DSM 1224 / JCM 13029 / OCM 148 / SB): adkA (A6UP41)
- Methanococcus voltae: adkA (P43411)
- Methanoculleus marisnigri (strain ATCC 35101 / DSM 1498 / JR1): adkA (A3CT21)
- Methanopyrus kandleri (strain AV19 / DSM 6324 / JCM 9639 / NBRC 100938): MK1060 (Q8TWH4), adkA (Q8TZB0)
- Methanosarcina acetivorans (strain ATCC 35395 / DSM 2834 / JCM 12185 / C2A): MA_3730 (Q8TJQ0), adk (Q8TRS3)
- Methanosarcina barkeri (strain Fusaro / DSM 804): Mbar_A0258 (Q46FV0), adk (Q46GB9)
- Methanosarcina mazei (strain ATCC BAA-159 / DSM 3647 / Goe1 / Go1 / JCM 11833 / OCM 88) (Methanosarcina frisia): MM_0625 (Q8PZ69), adk (Q8PV26)
- Methanothermobacter thermautotrophicus (strain ATCC 29096 / DSM 1053 / JCM 10044 / NBRC 100330 / Delta H) (Methanobacterium thermoautotrophicum): MTH_1619 (O27656), adkA (O26135)
- Methanothermococcus thermolithotrophicus (Methanococcus thermolithotrophicus): adkA (P43410)
- Methanothrix thermoacetophila (strain DSM 6194 / JCM 14653 / NBRC 101360 / PT) (Methanosaeta thermophila): adk (A0B9A2)
- Methanotorris igneus (Methanococcus igneus): adkA (P43408)
- Methylibium petroleiphilum (strain ATCC BAA-1232 / LMG 22953 / PM1): adk (A2SIQ4)
- Methylobacillus flagellatus (strain ATCC 51484 / DSM 6875 / VKM B-1610 / KT): adk (Q1GZB7)
- Methylobacterium nodulans (strain LMG 21967 / CNCM I-2342 / ORS 2060): adk (B8IT32)
- Methylobacterium radiotolerans (strain ATCC 27329 / DSM 1819 / JCM 2831 / NBRC 15690 / NCIMB 10815 / 0-1): adk (B1LWQ5)
- Methylocella silvestris (strain DSM 15510 / CIP 108128 / LMG 27833 / NCIMB 13906 / BL2): adk (B8ELE2)
- Methylococcus capsulatus (strain ATCC 33009 / NCIMB 11132 / Bath): adk (Q606F1)
- Methylorubrum extorquens (strain CM4 / NCIMB 13688) (Methylobacterium extorquens): adk (B7L0S9)
- Methylorubrum extorquens (strain PA1) (Methylobacterium extorquens): adk (A9W4R9)
- Methylorubrum populi (strain ATCC BAA-705 / NCIMB 13946 / BJ001) (Methylobacterium populi): adk (B1Z772)
- Meyerozyma guilliermondii (strain ATCC 6260 / CBS 566 / DSM 6381 / JCM 1539 / NBRC 10279 / NRRL Y-324) (Yeast) (Candida guilliermondii): ADK1 (A5DC72)
- Micrococcus luteus (Micrococcus lysodeikticus): adk (P33107)
- Micrococcus luteus (strain ATCC 4698 / DSM 20030 / JCM 1464 / CCM 169 / CCUG 5858 / IAM 1056 / NBRC 3333 / NCIMB 9278 / NCTC 2665 / VKM Ac-2230) (Micrococcus lysodeikticus): adk (C5CC42)
- Moorella thermoacetica (strain ATCC 39073 / JCM 9320): adk (Q2RFR8)
- Mus musculus (Mouse): Ak1 (Q9R0Y5), Ak2 (Q9WTP6), Ak5 (Q920P5), Ak6 (Q8VCP8), Ak7 (Q9D2H2), Ak8 (Q32M07)
- Mycobacterium bovis (strain ATCC BAA-935 / AF2122/97): adk (P69439)
- Mycobacterium bovis (strain BCG / Pasteur 1173P2): adk (A1KGL4)
- Mycobacterium bovis (strain BCG / Tokyo 172 / ATCC 35737 / TMC 1019): adk (C1AL67)
- Mycobacterium leprae (strain Br4923): adk (B8ZS96)
- Mycobacterium leprae (strain TN): adk (O33007)
- Mycobacterium marinum (strain ATCC BAA-535 / M): adk (B2HCV5)
- Mycobacterium sp. (strain JLS): adk (A3PVF5)
- Mycobacterium sp. (strain KMS): adk (A1UBR9)
- Mycobacterium sp. (strain MCS): adk (Q1BD73)
- Mycobacterium tuberculosis (strain ATCC 25177 / H37Ra): adk (A5U0B9)
- Mycobacterium tuberculosis (strain ATCC 25618 / H37Rv): adk (P9WKF5)
- Mycobacterium tuberculosis (strain CDC 1551 / Oshkosh): adk (P9WKF4)
- Mycobacterium ulcerans (strain Agy99): adk (A0PM98)
- Mycobacteroides abscessus (strain ATCC 19977 / DSM 44196 / CCUG 20993 / CIP 104536 / JCM 13569 / NCTC 13031 / TMC 1543 / L948) (Mycobacterium abscessus): adk (B1MGB3)
- Mycolicibacterium paratuberculosis (strain ATCC BAA-968 / K-10) (Mycobacterium paratuberculosis): adk (Q73S77)
- Mycolicibacterium smegmatis (strain ATCC 700084 / mc(2)155) (Mycobacterium smegmatis): adk (A0QSH8)
- Mycolicibacterium vanbaalenii (strain DSM 7251 / JCM 13017 / BCRC 16820 / KCTC 9966 / NRRL B-24157 / PYR-1) (Mycobacterium vanbaalenii): adk (A1T4T2)
- Mycoplasma capricolum subsp. capricolum (strain California kid / ATCC 27343 / NCTC 10154): adk (P10251)
- Mycoplasma mobile (strain ATCC 43663 / 163K / NCTC 11711) (Mesomycoplasma mobile): adk (Q6KI35)
- Mycoplasma mycoides subsp. mycoides SC (strain CCUG 32753 / NCTC 10114 / PG1): adk (Q6MSP5)
- Mycoplasmoides gallisepticum (strain R(low / passage 15 / clone 2)) (Mycoplasma gallisepticum): adk (O52352)
- Mycoplasmoides genitalium (strain ATCC 33530 / DSM 19775 / NCTC 10195 / G37) (Mycoplasma genitalium): adk (P47417)
- Mycoplasmoides pneumoniae (strain ATCC 29342 / M129 / Subtype 1) (Mycoplasma pneumoniae): adk (Q50299)
- Mycoplasmopsis pulmonis (strain UAB CTIP) (Mycoplasma pulmonis): adk (Q98Q02)
- Mycosarcoma maydis (Corn smut fungus) (Ustilago maydis): ADK1 (Q4PCS5)
- Natranaerobius thermophilus (strain ATCC BAA-1301 / DSM 18059 / JW/NM-WN-LF): adk (B2A4G2)
- Natronomonas pharaonis (strain ATCC 35678 / DSM 2160 / CIP 103997 / JCM 8858 / NBRC 14720 / NCIMB 2260 / Gabara) (Halobacterium pharaonis): adk2 (Q3IRT0), adk1 (Q3IMW0)
- Nautilia profundicola (strain ATCC BAA-1463 / DSM 18972 / AmH): adk (B9L9Y8)
- Neisseria animalis: adk (Q59591)
- Neisseria cinerea: adk (Q59594)
- Neisseria flavescens: adk (Q59596)
- Neisseria gonorrhoeae: adk (P49979)
- Neisseria gonorrhoeae (strain ATCC 700825 / FA 1090): adk (Q5F9J3)
- Neisseria gonorrhoeae (strain NCCP11945): adk (B4RKA2)
- Neisseria lactamica: adk (Q59615)
- Neisseria meningitidis: adk (P0DH56)
- Neisseria meningitidis serogroup A / serotype 4A (strain DSM 15465 / Z2491): adk (P0A0U6)
- Neisseria meningitidis serogroup B (strain ATCC BAA-335 / MC58): adk (P0A0U7)
- Neisseria meningitidis serogroup B / serotype 15 (strain H44/76): adk (E6MY99)
- Neisseria meningitidis serogroup C (strain 053442): adk (A9M3Q2)
- Neisseria meningitidis serogroup C / serotype 2a (strain ATCC 700532 / DSM 15464 / FAM18): adk (A1KT73)
- Neisseria mucosa: adk (P49981)
- Neisseria pharyngis: adk (Q59628)
- Neisseria polysaccharea: adk (Q59627)
- Neurospora crassa (strain ATCC 24698 / 74-OR23-1A / CBS 708.71 / DSM 1257 / FGSC 987): adk-1 (Q9HE76)
- Nitratidesulfovibrio vulgaris (strain ATCC 29579 / DSM 644 / CCUG 34227 / NCIMB 8303 / VKM B-1760 / Hildenborough) (Desulfovibrio vulgaris): adk (Q72AR0)
- Nitratidesulfovibrio vulgaris (strain DSM 19637 / Miyazaki F) (Desulfovibrio vulgaris): adk (B8DPG3)
- Nitratiruptor sp. (strain SB155-2): adk (A6Q322)
- Nitrobacter hamburgensis (strain DSM 10229 / NCIMB 13809 / X14): adk (Q1QN09)
- Nitrobacter winogradskyi (strain ATCC 25391 / DSM 10237 / CIP 104748 / NCIMB 11846 / Nb-255): adk (Q3SSU5)
- Nitrosococcus oceani (strain ATCC 19707 / BCRC 17464 / JCM 30415 / NCIMB 11848 / C-107): adk (Q3J7A3)
- Nocardia farcinica (strain IFM 10152): adk (Q5Z1Q1)
- Nocardioides sp. (strain ATCC BAA-499 / JS614): adk (A1SNJ7)
- Nostoc sp. (strain PCC 7120 / SAG 25.82 / UTEX 2576): adk1 (Q8YPJ8), adk2 (Q8Z0M3)
- Novosphingobium aromaticivorans (strain ATCC 700278 / DSM 12444 / CCUG 56034 / CIP 105152 / NBRC 16084 / F199): adk (Q2G8V9)
- Oceanobacillus iheyensis (strain DSM 14371 / CIP 107618 / JCM 11309 / KCTC 3954 / HTE831): adk (Q8ETW3)
- Oenococcus oeni (strain ATCC BAA-331 / PSU-1): adk (Q04G65)
- Onion yellows phytoplasma (strain OY-M): adk (Q6YR01)
- Orientia tsutsugamushi (strain Boryong) (Rickettsia tsutsugamushi): adk (A5CCJ2)
- Orientia tsutsugamushi (strain Ikeda) (Rickettsia tsutsugamushi): adk (B3CT26)
- Oryctolagus cuniculus (Rabbit): AK1 (P00569), AK6 (Q9TTU2)
- Oryza sativa subsp. japonica (Rice): Os03g0130400 (Q10S93), Os08g0109300 (Q6ZC69), ADK-A (Q08479), ADK-B (Q08480), Os08g0288200 (Q0J6P7), Os04g0671100 (Q7XR47), Os08g0118900 (Q6ZJ48)
- Parabacteroides distasonis (strain ATCC 8503 / DSM 20701 / CIP 104284 / JCM 5825 / NCTC 11152): adk (A6LD69)
- Paraburkholderia phymatum (strain DSM 17167 / CIP 108236 / LMG 21445 / STM815) (Burkholderia phymatum): adk (B2JDV1)
- Paraburkholderia phytofirmans (strain DSM 17436 / LMG 22146 / PsJN) (Burkholderia phytofirmans): adk (B2T6M4)
- Paraburkholderia xenovorans (strain LB400): adk (Q13UR8)
- Paracidovorax citrulli (strain AAC00-1) (Acidovorax citrulli): adk (A1TQ96)
- Paracoccus denitrificans: adk (P10772)
- Paracoccus denitrificans (strain Pd 1222): adk (A1B049)
- Paramagnetospirillum magneticum (strain ATCC 700264 / AMB-1) (Magnetospirillum magneticum): adk (Q2W2L1)
- Parastagonospora nodorum (strain SN15 / ATCC MYA-4574 / FGSC 10173) (Glume blotch fungus) (Phaeosphaeria nodorum): ADK1 (Q0V3D5)
- Parasynechococcus marenigrum (strain WH8102): adk (Q7U4I1)
- Parvibaculum lavamentivorans (strain DS-1 / DSM 13023 / NCIMB 13966): adk (A7HWT2)
- Pasteurella multocida (strain Pm70): adk (P57837)
- Pectobacterium atrosepticum (strain SCRI 1043 / ATCC BAA-672) (Erwinia carotovora subsp. atroseptica): adk (Q6D7Z5)
- Pectobacterium carotovorum subsp. carotovorum (strain PC1): adk (C6DB87)
- Pelagibacter ubique (strain HTCC1062): adk (Q4FLN8)
- Pelobacter propionicus (strain DSM 2379 / NBRC 103807 / OttBd1): adk (A1ALW2)
- Pelodictyon phaeoclathratiforme (strain DSM 5477 / BU-1): adk (B4SA64)
- Petrotoga mobilis (strain DSM 10674 / SJ95): adk (A9BFZ7)
- Phenylobacterium zucineum (strain HLK1): adk (B4R8N8)
- Phocaeicola vulgatus (strain ATCC 8482 / DSM 1447 / JCM 5826 / CCUG 4940 / NBRC 14291 / NCTC 11154) (Bacteroides vulgatus): adk (A6L0Z9)
- Photobacterium profundum (strain SS9): adk (Q6LTE1)
- Photorhabdus laumondii subsp. laumondii (strain DSM 15139 / CIP 105565 / TT01) (Photorhabdus luminescens subsp. laumondii): adk (Q7N0P5)
- Phytoplasma australiense: adk (B1VAC7)
- Plasmodium falciparum (isolate 3D7): AK1 (Q8IJV6), AK2 (Q8IB06), PFA_0530c (Q8I236)
- Podospora anserina (strain S / ATCC MYA-4624 / DSM 980 / FGSC 10383) (Pleurage anserina): ADK1 (B2B0E2)
- Polaromonas naphthalenivorans (strain CJ2): adk (A1VNK2)
- Polaromonas sp. (strain JS666 / ATCC BAA-500): adk (Q129C6)
- Polynucleobacter asymbioticus (strain DSM 18221 / CIP 109841 / QLW-P1DMWA-1) (Polynucleobacter necessarius subsp. asymbioticus): adk (A4SVI8)
- Polynucleobacter necessarius subsp. necessarius (strain STIR1): adk (B1XTC5)
- Pongo abelii (Sumatran orangutan) (Pongo pygmaeus abelii): AK2 (Q5REI7)
- Porphyromonas gingivalis (strain ATCC 33277 / DSM 20709 / CIP 103683 / JCM 12257 / NCTC 11834 / 2561): adk (B2RIY8)
- Porphyromonas gingivalis (strain ATCC BAA-308 / W83): adk (Q7MW54)
- Prochlorococcus marinus (strain AS9601): adk (A2BTB8)
- Prochlorococcus marinus (strain MIT 9211): adk (A9BCM8)
- Prochlorococcus marinus (strain MIT 9215): adk (A8G742)
- Prochlorococcus marinus (strain MIT 9301): adk (A3PF28)
- Prochlorococcus marinus (strain MIT 9303): adk (A2CC47)
- Prochlorococcus marinus (strain MIT 9313): adk (Q7V526)
- Prochlorococcus marinus (strain MIT 9515): adk (A2BYR7)
- Prochlorococcus marinus (strain NATL1A): adk (A2C4Y0)
- Prochlorococcus marinus (strain NATL2A): adk (Q46IS8)
- Prochlorococcus marinus (strain SARG / CCMP1375 / SS120): adk (Q7V9Y1)
- Prochlorococcus marinus subsp. pastoris (strain CCMP1986 / NIES-2087 / MED4): adk (Q7UZW3)
- Prosthecochloris aestuarii (strain DSM 271 / SK 413): adk (B4S810)
- Proteus mirabilis (strain HI4320): adk (B4F1Q2)
- Pseudarthrobacter chlorophenolicus (strain ATCC 700700 / DSM 12829 / CIP 107037 / JCM 12360 / KCTC 9906 / NCIMB 13794 / A6) (Arthrobacter chlorophenolicus): adk (B8HCY6)
- Pseudoalteromonas atlantica (strain T6c / ATCC BAA-1087): adk (Q15RT7)
- Pseudoalteromonas translucida (strain TAC 125): adk (Q3IKQ1)
- Pseudomonas aeruginosa (strain ATCC 15692 / DSM 22644 / CIP 104116 / JCM 14847 / LMG 12228 / 1C / PRS 101 / PAO1): adk (Q9HXV4)
- Pseudomonas aeruginosa (strain LESB58): adk (B7V109)
- Pseudomonas aeruginosa (strain UCBPP-PA14): adk (Q02RF8)
- Pseudomonas entomophila (strain DSM 28517 / CCUG 61470 / CECT 7985 / L48): adk (Q1IDV1)
- Pseudomonas fluorescens (strain ATCC BAA-477 / NRRL B-23932 / Pf-5): adk (Q4KHK4)
- Pseudomonas fluorescens (strain Pf0-1): adk (Q3KHE3)
- Pseudomonas fluorescens (strain SBW25): adk (C3KEC6)
- Pseudomonas paraeruginosa (strain DSM 24068 / PA7) (Pseudomonas aeruginosa (strain PA7)): adk (A6V1A1)
- Pseudomonas putida (Arthrobacter siderocapsulatus): adk (P0A137)
- Pseudomonas putida (strain ATCC 47054 / DSM 6125 / CFBP 8728 / NCIMB 11950 / KT2440): adk (P0A136)
- Pseudomonas putida (strain ATCC 700007 / DSM 6899 / JCM 31910 / BCRC 17059 / LMG 24140 / F1): adk (A5W880)
- Pseudomonas putida (strain GB-1): adk (B0KS64)
- Pseudomonas putida (strain W619): adk (B1JD29)
- Pseudomonas savastanoi pv. phaseolicola (strain 1448A / Race 6) (Pseudomonas syringae pv. phaseolicola (strain 1448A / Race 6)): adk (Q48F36)
- Pseudomonas syringae pv. syringae (strain B728a): adk (Q4ZWV2)
- Pseudomonas syringae pv. tomato (strain ATCC BAA-871 / DC3000): adk (Q886R8)
- Pseudothermotoga lettingae (strain ATCC BAA-301 / DSM 14385 / NBRC 107922 / TMO) (Thermotoga lettingae): adk (A8F4T2)
- Psychromonas ingrahamii (strain DSM 17664 / CCUG 51855 / 37): adk (A1STI3)
- Pyrenophora tritici-repentis (strain Pt-1C-BFP) (Wheat tan spot fungus) (Drechslera tritici-repentis): adk1 (B2W0K4)
- Pyricularia oryzae (strain 70-15 / ATCC MYA-4617 / FGSC 8958) (Rice blast fungus) (Magnaporthe oryzae): ADK1 (A4RD93)
- Pyrobaculum aerophilum (strain ATCC 51768 / DSM 7523 / JCM 9630 / CIP 104966 / NBRC 100827 / IM2): PAE2972 (Q8ZU30), adkA (Q8ZWP7)
- Pyrococcus abyssi (strain GE5 / Orsay): PYRAB11420 (Q9UZK4), adkA (Q9V1V9), adk (Q9UZN1)
- Pyrococcus furiosus (strain ATCC 43587 / DSM 3638 / JCM 8422 / Vc1): PF1134 (Q8U1S1), adkA (Q8U020), adk (Q8U207)
- Pyrococcus horikoshii (strain ATCC 700860 / DSM 12428 / JCM 9974 / NBRC 100139 / OT-3): PH1255 (O58998), adkA (O59443), adk (O58844)
- Ralstonia nicotianae (strain ATCC BAA-1114 / GMI1000) (Ralstonia solanacearum): adk (Q8XWE1)
- Ralstonia pickettii (strain 12J): adk (B2UB85)
- Rattus norvegicus (Rat): Ak1 (P39069), Ak2 (P29410), Ak6 (Q5EB68), Ak8 (Q68FP8)
- Renibacterium salmoninarum (strain ATCC 33209 / DSM 20767 / JCM 11484 / NBRC 15589 / NCIMB 2235): adk (A9WST7)
- Rhizobium etli (strain ATCC 51251 / DSM 11541 / JCM 21823 / NBRC 15573 / CFN 42): adk (Q2K9J5)
- Rhizobium etli (strain CIAT 652): adk (B3PWU2)
- Rhizobium meliloti (strain 1021) (Ensifer meliloti) (Sinorhizobium meliloti): adk (Q93FE6)
- Rhizobium rhizogenes (strain K84 / ATCC BAA-868) (Agrobacterium radiobacter): adk (B9JDU9)
- Rhizorhabdus wittichii (strain DSM 6014 / CCUG 31198 / JCM 15750 / NBRC 105917 / EY 4224 / RW1) (Sphingomonas wittichii): adk (A5V5Y1)
- Rhodococcus erythropolis (strain PR4 / NBRC 100887): adk (C0ZW47)
- Rhodopirellula baltica (strain DSM 10527 / NCIMB 13988 / SH1): adk (Q7UN00)
- Rhodospirillum centenum (strain ATCC 51521 / SW): adk (B6IRS7)
- Rickettsia africae (strain ESF-5): adk (C3PP86)
- Rickettsia akari (strain Hartford): adk (A8GPC9)
- Rickettsia bellii (strain RML369-C): adk (Q1RHP2)
- Rickettsia canadensis (strain McKiel): adk (A8EZJ5)
- Rickettsia conorii (strain ATCC VR-613 / Malish 7): adk (Q92GY7)
- Rickettsia felis (strain ATCC VR-1525 / URRWXCal2) (Rickettsia azadi): adk (Q4UMQ8)
- Rickettsia peacockii (strain Rustic): adk (C4K2F8)
- Rickettsia prowazekii (strain Madrid E): adk (Q9ZCS6)
- Rickettsia rickettsii (strain Iowa): adk (B0BUN9)
- Rickettsia rickettsii (strain Sheila Smith): adk (A8GT48)
- Rickettsia typhi (strain ATCC VR-144 / Wilmington): adk (Q68W99)
- Ruminiclostridium cellulolyticum (strain ATCC 35319 / DSM 5812 / JCM 6584 / H10) (Clostridium cellulolyticum): adk (B8I800)
- Ruthia magnifica subsp. Calyptogena magnifica: adk (A1AVD5)
- Saccharolobus islandicus (strain L.S.2.15 / Lassen #1) (Sulfolobus islandicus): LS215_1772 (C3MQV5), adkA (C3MQ83)
- Saccharolobus islandicus (strain M.14.25 / Kamchatka #1) (Sulfolobus islandicus): M1425_1644 (C3MWU3), adkA (C3MVK2)
- Saccharolobus islandicus (strain M.16.27) (Sulfolobus islandicus): M1627_1760 (C3N6L0), adkA (C3N5V1)
- Saccharolobus islandicus (strain M.16.4 / Kamchatka #3) (Sulfolobus islandicus): M164_1691 (C4KI81), adkA (C4KHI0)
- Saccharolobus islandicus (strain Y.G.57.14 / Yellowstone #1) (Sulfolobus islandicus): YG5714_1736 (C3N6Z8), adkA (C3NEG7)
- Saccharolobus islandicus (strain Y.N.15.51 / Yellowstone #2) (Sulfolobus islandicus): YN1551_1167 (C3NGL3), adkA (C3NH85)
- Saccharolobus solfataricus (strain ATCC 35092 / DSM 1617 / JCM 11322 / P2) (Sulfolobus solfataricus): SSO0461 (Q97ZW3), adkA (Q9UX83)
- Saccharomyces cerevisiae (strain ATCC 204508 / S288c) (Baker's yeast): ADK1 (P07170), FAP7 (Q12055)
- Saccharomyces cerevisiae (strain RM11-1a) (Baker's yeast): ADK1 (B3LG61)
- Saccharomyces cerevisiae (strain YJM789) (Baker's yeast): ADK1 (A6ZYI0)
- Saccharophagus degradans (strain 2-40 / ATCC 43961 / DSM 17024): adk (Q21II4)
- Salinibacter ruber (strain DSM 13855 / M31): adk (Q2S1E4)
- Salinispora arenicola (strain CNS-205): adk (A8M508)
- Salinispora tropica (strain ATCC BAA-916 / DSM 44818 / JCM 13857 / NBRC 105044 / CNB-440): adk (A4XBM5)
- Salmo salar (Atlantic salmon): ak2 (B5XCA1)
- Salmonella agona (strain SL483): adk (B5EXN0)
- Salmonella choleraesuis (strain SC-B67): adk (Q57S76)
- Salmonella dublin (strain CT_02021853): adk (B5FLJ7)
- Salmonella enteritidis PT4 (strain P125109): adk (B5QU77)
- Salmonella gallinarum (strain 287/91 / NCTC 13346): adk (B5R612)
- Salmonella heidelberg (strain SL476): adk (B4T9I1)
- Salmonella newport (strain SL254): adk (B4SWY1)
- Salmonella paratyphi A (strain AKU_12601): adk (B5BD44)
- Salmonella paratyphi A (strain ATCC 9150 / SARB42): adk (Q5PFK8)
- Salmonella paratyphi C (strain RKS4594): adk (C0Q812)
- Salmonella schwarzengrund (strain CVM19633): adk (B4TMG6)
- Salmonella typhi: adk (P0A1V5)
- Salmonella typhimurium (strain LT2 / SGSC1412 / ATCC 700720): adk (P0A1V4)
- Scheffersomyces stipitis (strain ATCC 58785 / CBS 6054 / NBRC 10063 / NRRL Y-11545) (Yeast) (Pichia stipitis): ADK1 (A3LV51)
- Schistosoma mansoni (Blood fluke): Smp_071390 (G4V9S0), Smp_061940 (A0A3Q0KGQ7), P25824
- Schizosaccharomyces pombe (strain 972 / ATCC 24843) (Fission yeast): adk1 (P33075), fap7 (Q9UU88)
- Sclerotinia sclerotiorum (strain ATCC 18683 / 1980 / Ss-1) (White mold) (Whetzelinia sclerotiorum): adk1 (A7E8H8)
- Serratia proteamaculans (strain 568): adk (A8GAV3)
- Shewanella amazonensis (strain ATCC BAA-1098 / SB2B): adk (A1S566)
- Shewanella baltica (strain OS155 / ATCC BAA-1091): adk (A3D5M6)
- Shewanella baltica (strain OS185): adk (A6WPI0)
- Shewanella baltica (strain OS195): adk (A9L567)
- Shewanella baltica (strain OS223): adk (B8E732)
- Shewanella denitrificans (strain OS217 / ATCC BAA-1090 / DSM 15013): adk (Q12PB0)
- Shewanella frigidimarina (strain NCIMB 400): adk (Q084C4)
- Shewanella halifaxensis (strain HAW-EB4): adk (B0TP07)
- Shewanella loihica (strain ATCC BAA-1088 / PV-4): adk (A3QF48)
- Shewanella oneidensis (strain ATCC 700550 / JCM 31522 / CIP 106686 / LMG 19005 / NCIMB 14063 / MR-1): adk (Q8EFF5)
- Shewanella piezotolerans (strain WP3 / JCM 13877): adk (B8CN03)
- Shewanella putrefaciens (strain CN-32 / ATCC BAA-453): adk (A4Y7T5)
- Shewanella sp. (strain ANA-3): adk (A0KY01)
- Shewanella sp. (strain MR-4): adk (Q0HHZ7)
- Shewanella sp. (strain MR-7): adk (Q0HU97)
- Shewanella sp. (strain W3-18-1): adk (A1RIQ3)
- Shewanella woodyi (strain ATCC 51908 / MS32): adk (B1KNK5)
- Shigella boydii serotype 18 (strain CDC 3083-94 / BS512): adk (B2U4S7)
- Shigella boydii serotype 4 (strain Sb227): adk (Q325C2)
- Shigella dysenteriae serotype 1 (strain Sd197): adk (Q32J54)
- Shigella flexneri: adk (Q83M40)
- Shigella flexneri serotype 5b (strain 8401): adk (Q0T7B1)
- Shigella sonnei (strain Ss046): adk (Q3Z4S5)
- Shouchella clausii (strain KSM-K16) (Alkalihalobacillus clausii): adk (Q5WLP1)
- Sinorhizobium medicae (strain WSM419) (Ensifer medicae): adk (A6U880)
- Sodalis glossinidius (strain morsitans): adk (Q2NV57)
- Solanum tuberosum (Potato): ADK (Q8HSW1)
- Solidesulfovibrio magneticus (strain ATCC 700980 / DSM 13731 / RS-1) (Desulfovibrio magneticus): adk (C4XPE9)
- Sorangium cellulosum (strain So ce56) (Polyangium cellulosum (strain So ce56)): adk (A9FGE0)
- Sphingopyxis alaskensis (strain DSM 13593 / LMG 18877 / RB2256) (Sphingomonas alaskensis): adk (Q1GPC0)
- Sporosarcina globispora (Bacillus globisporus): adk (P84139)
- Staphylococcus aureus (strain COL): adk (Q5HDX9)
- Staphylococcus aureus (strain MRSA252): adk (Q6GEK4)
- Staphylococcus aureus (strain MSSA476): adk (Q6G792)
- Staphylococcus aureus (strain MW2): adk (P65202)
- Staphylococcus aureus (strain Mu50 / ATCC 700699): adk (P65201)
- Staphylococcus aureus (strain N315): adk (P99062)
- Staphylococcus carnosus: adk (P35141)
- Staphylococcus epidermidis (strain ATCC 12228 / FDA PCI 1200): adk (Q8CRI0)
- Staphylococcus epidermidis (strain ATCC 35984 / DSM 28319 / BCRC 17069 / CCUG 31568 / BM 3577 / RP62A): adk (Q5HM20)
- Stenotrophomonas maltophilia (strain K279a): adk (B2FT48)
- Stenotrophomonas maltophilia (strain R551-3): adk (B4SI37)
- Streptococcus agalactiae serotype III (strain NEM316): adk (P65203)
- Streptococcus agalactiae serotype Ia (strain ATCC 27591 / A909 / CDC SS700): adk (Q3K3U8)
- Streptococcus agalactiae serotype V (strain ATCC BAA-611 / 2603 V/R): adk (P65204)
- Streptococcus equi subsp. equi (strain 4047): adk (C0M6X3)
- Streptococcus equi subsp. zooepidemicus (strain H70): adk (C0ME26)
- Streptococcus gordonii (strain Challis / ATCC 35105 / BCRC 15272 / CH1 / DL1 / V288): adk (A8AZK4)
- Streptococcus mutans serotype c (strain ATCC 700610 / UA159): adk (Q8DS33)
- Streptococcus pneumoniae (strain 70585): adk (C1CAN3)
- Streptococcus pneumoniae (strain ATCC 700669 / Spain 23F-1): adk (B8ZKQ1)
- Streptococcus pneumoniae (strain ATCC BAA-255 / R6): adk (Q8DRD4)
- Streptococcus pneumoniae (strain CGSP14): adk (B2IS63)
- Streptococcus pneumoniae (strain Hungary19A-6): adk (B1I8L9)
- Streptococcus pneumoniae (strain JJA): adk (C1CC27)
- Streptococcus pneumoniae (strain P1031): adk (C1CIB8)
- Streptococcus pneumoniae (strain Taiwan19F-14): adk (C1CPA9)
- Streptococcus pneumoniae serotype 19F (strain G54): adk (B5E6H6)
- Streptococcus pneumoniae serotype 2 (strain D39 / NCTC 7466): adk (Q04ML5)
- Streptococcus pneumoniae serotype 4 (strain ATCC BAA-334 / TIGR4): adk (Q97SU1)
- Streptococcus pyogenes serotype M1: adk (P69882)
- Streptococcus pyogenes serotype M12 (strain MGAS2096): adk (Q1JE38)
- Streptococcus pyogenes serotype M12 (strain MGAS9429): adk (Q1JNZ6)
- Streptococcus pyogenes serotype M18 (strain MGAS8232): adk (Q8P2Z4)
- Streptococcus pyogenes serotype M2 (strain MGAS10270): adk (Q1JJ40)
- Streptococcus pyogenes serotype M28 (strain MGAS6180): adk (Q48VS8)
- Streptococcus pyogenes serotype M3 (strain ATCC BAA-595 / MGAS315): adk (P0DB92)
- Streptococcus pyogenes serotype M3 (strain SSI-1): adk (P0DB93)
- Streptococcus pyogenes serotype M4 (strain MGAS10750): adk (Q1J8Z2)
- Streptococcus pyogenes serotype M49 (strain NZ131): adk (B5XJ57)
- Streptococcus pyogenes serotype M5 (strain Manfredo): adk (A2RC35)
- Streptococcus pyogenes serotype M6 (strain ATCC BAA-946 / MGAS10394): adk (Q5XEB4)
- Streptococcus sanguinis (strain SK36): adk (A3CK85)
- Streptococcus suis (strain 05ZYH33): adk (A4VSH4)
- Streptococcus suis (strain 98HAH33): adk (A4VYR4)
- Streptococcus thermophilus (strain ATCC BAA-250 / LMG 18311): adk (Q5M2D4)
- Streptococcus thermophilus (strain ATCC BAA-491 / LMD-9): adk (Q03IH2)
- Streptococcus thermophilus (strain CNRZ 1066): adk (Q5LXT2)
- Streptococcus uberis (strain ATCC BAA-854 / 0140J): adk (B9DSX1)
- Streptomyces avermitilis (strain ATCC 31267 / DSM 46492 / JCM 5070 / NBRC 14893 / NCIMB 12804 / NRRL 8165 / MA-4680): adk (Q82DM5)
- Streptomyces coelicolor (strain ATCC BAA-471 / A3(2) / M145): adk (P43414)
- Streptomyces griseus: adk (P53398)
- Streptomyces griseus subsp. griseus (strain JCM 4626 / CBS 651.72 / NBRC 13350 / KCC S-0626 / ISP 5235): adk (B1W3Y6)
- Streptomyces lividans: adk (P49974)
- Streptomyces scabiei: adk (P43417)
- Sulfolobus acidocaldarius (strain ATCC 33909 / DSM 639 / JCM 8929 / NBRC 15157 / NCIMB 11770): adkA (P35028)
- Sulfurisphaera tokodaii (strain DSM 16993 / JCM 10545 / NBRC 100140 / 7) (Sulfolobus tokodaii): STK_01760 (Q976L5), adkA (Q975K4)
- Sulfurovum sp. (strain NBC37-1): adk (A6QAE9)
- Sus scrofa (Pig): AK1 (P00571), AK8 (A0A4X1T4U3)
- Symbiobacterium thermophilum (strain DSM 24528 / JCM 14929 / IAM 14863 / T): adk (Q67JW4)
- Synechococcus elongatus (strain ATCC 33912 / PCC 7942 / FACHB-805) (Anacystis nidulans R2): adk (Q31L26)
- Synechococcus sp. (strain ATCC 27144 / PCC 6301 / SAUG 1402/1) (Anacystis nidulans): adk (O24706)
- Synechococcus sp. (strain CC9311): adk (Q0ID24)
- Synechococcus sp. (strain CC9902): adk (Q3AW74)
- Synechococcus sp. (strain JA-2-3B'a(2-13)) (Cyanobacteria bacterium Yellowstone B-Prime): adk (Q2JIK8)
- Synechococcus sp. (strain JA-3-3Ab) (Cyanobacteria bacterium Yellowstone A-Prime): adk (Q2JV96)
- Synechococcus sp. (strain RCC307): adk (A5GVX9)
- Synechococcus sp. (strain WH7803): adk (A5GIS6)
- Synechocystis sp. (strain ATCC 27184 / PCC 6803 / Kazusa): adk1 (P73302), adk2 (P72641)
- Syntrophobacter fumaroxidans (strain DSM 10017 / MPOB): adk (A0LIL1)
- Syntrophomonas wolfei subsp. wolfei (strain DSM 2245B / Goettingen): adk (Q0AUK1)
- Syntrophotalea carbinolica (strain DSM 2380 / NBRC 103641 / GraBd1) (Pelobacter carbinolicus): adk (Q3A6M6)
- Talaromyces marneffei (Penicillium marneffei): adk1 (B2CNY4)
- Teredinibacter turnerae (strain ATCC 39867 / T7901): adk (C5BRP4)
- Thermoanaerobacter pseudethanolicus (strain ATCC 33223 / 39E) (Clostridium thermohydrosulfuricum): adk (B0KCM0)
- Thermoanaerobacter sp. (strain X514): adk (B0K5R3)
- Thermobifida fusca (strain YX): adk (Q47LL4)
- Thermococcus gammatolerans (strain DSM 15229 / JCM 11827 / EJ3): TGAM_1188 (C5A628), adkA (C5A261), adk (C5A5D0)
- Thermococcus kodakarensis (strain ATCC BAA-918 / JCM 12380 / KOD1) (Pyrococcus kodakaraensis (strain KOD1)): TK0338 (Q5JG26), adkA (Q5JJH2), adk (Q5JH68)
- Thermococcus onnurineus (strain NA1): TON_0562 (B6YUL3), adkA (B6YSN8), adk (B6YVU5)
- Thermococcus sibiricus (strain DSM 12597 / MM 739): adkA (C6A184), adk (C6A2Q1)
- Thermodesulfovibrio yellowstonii (strain ATCC 51303 / DSM 11347 / YP87): adk (B5YHP1)
- Thermoplasma acidophilum (strain ATCC 25905 / DSM 1728 / JCM 9062 / NBRC 15155 / AMRC-C165): Ta0570 (Q9HKM7), adkA (Q9HIT1)
- Thermoplasma volcanium (strain ATCC 51530 / DSM 4299 / JCM 9571 / NBRC 15438 / GSS1): TV0621 (Q97B38), adkA (Q97BV2)
- Thermosipho africanus (strain TCF52B): adk (B7IHW7)
- Thermosipho melanesiensis (strain DSM 12029 / CIP 104789 / BI429): adk (A6LLN4)
- Thermosynechococcus vestitus (strain NIES-2133 / IAM M-273 / BP-1): adk (Q8DML4)
- Thermotoga maritima (strain ATCC 43589 / DSM 3109 / JCM 10099 / NBRC 100826 / MSB8): adk (Q9X1I8)
- Thermotoga neapolitana: adk (Q8GGL2)
- Thermotoga neapolitana (strain ATCC 49049 / DSM 4359 / NBRC 107923 / NS-E): adk (B9K8A7)
- Thermotoga petrophila (strain ATCC BAA-488 / DSM 13995 / JCM 10881 / RKU-1): adk (A5IMA4)
- Thermotoga sp. (strain RQ2): adk (B1LBL9)
- Thermus thermophilus (strain ATCC 27634 / DSM 579 / HB8): adk (Q5SHQ9)
- Thermus thermophilus (strain ATCC BAA-163 / DSM 7039 / HB27): adk (Q72I25)
- Thiobacillus denitrificans (strain ATCC 25259 / T1): adk (Q3SIR8)
- Tolumonas auensis (strain DSM 9187 / NBRC 110442 / TA 4): adk (C4L8U2)
- Treponema denticola (strain ATCC 35405 / DSM 14222 / CIP 103919 / JCM 8153 / KCTC 15104): adk (Q73NP0)
- Treponema pallidum (strain DSM 117211 / Nichols): adk (O83604)
- Treponema pallidum subsp. pallidum (strain SS14): adk (B2S3I6)
- Trichlorobacter lovleyi (strain ATCC BAA-1151 / DSM 17278 / SZ) (Geobacter lovleyi): adk (B3E851)
- Trichodesmium erythraeum (strain IMS101): adk (Q110C6)
- Trichomonas vaginalis: P49983
- Tropheryma whipplei (strain TW08/27) (Whipple's bacillus): adk (Q83I60)
- Tropheryma whipplei (strain Twist) (Whipple's bacillus): adk (Q83G05)
- Trypanosoma brucei rhodesiense: O61069
- Ureaplasma parvum serovar 3 (strain ATCC 27815 / 27 / NCTC 11736): adk (B1AIP0)
- Ureaplasma parvum serovar 3 (strain ATCC 700970): adk (Q9PQP0)
- Ureaplasma urealyticum serovar 10 (strain ATCC 33699 / Western): adk (B5ZB60)
- Vanderwaltozyma polyspora (strain ATCC 22028 / DSM 70294 / BCRC 21397 / CBS 2163 / NBRC 10782 / NRRL Y-8283 / UCD 57-17) (Kluyveromyces polysporus): ADK1 (A7THY5)
- Variovorax paradoxus (strain S110): adk (C5CKV9)
- Verminephrobacter eiseniae (strain EF01-2): adk (A1WSH6)
- Vesicomyosocius okutanii subsp. Calyptogena okutanii (strain HA): adk (A5CXT4)
- Vibrio atlanticus (strain LGP32) (Vibrio splendidus (strain Mel32)): adk (B7VII5)
- Vibrio campbellii (strain ATCC BAA-1116): adk (A7MT47)
- Vibrio cholerae serotype O1 (strain ATCC 39315 / El Tor Inaba N16961): adk (Q9KTB7)
- Vibrio cholerae serotype O1 (strain ATCC 39541 / Classical Ogawa 395 / O395): adk (A5F2U0)
- Vibrio cholerae serotype O1 (strain M66-2): adk (C3LTN4)
- Vibrio parahaemolyticus serotype O3:K6 (strain RIMD 2210633): adk (Q87RH4)
- Vibrio vulnificus (strain CMCP6): adk (Q8DFM1)
- Vibrio vulnificus (strain YJ016): adk (Q7MMR5)
- Wigglesworthia glossinidia brevipalpis: adk (Q8D227)
- Wolbachia pipientis subsp. Culex pipiens (strain wPip): adk (B3CN46)
- Wolbachia pipientis wMel: adk (Q73HA6)
- Wolbachia sp. subsp. Brugia malayi (strain TRS): adk (Q5GSW4)
- Wolbachia sp. subsp. Drosophila simulans (strain wRi): adk (C0R2Y9)
- Wolinella succinogenes (strain ATCC 29543 / DSM 1740 / CCUG 13145 / JCM 31913 / LMG 7466 / NCTC 11488 / FDC 602W) (Vibrio succinogenes): adk (Q7M8A5)
- Xanthobacter versatilis: adk (A7IPP9)
- Xanthomonas campestris pv. campestris (strain 8004): adk (Q4UYC6)
- Xanthomonas campestris pv. campestris (strain ATCC 33913 / DSM 3586 / NCPPB 528 / LMG 568 / P 25): adk (Q8P5P5)
- Xanthomonas campestris pv. campestris (strain B100): adk (B0RP52)
- Xanthomonas citri pv. citri (strain 306): adk (Q8PH23)
- Xanthomonas euvesicatoria pv. vesicatoria (strain 85-10) (Xanthomonas campestris pv. vesicatoria): adk (Q3BPM9)
- Xanthomonas oryzae pv. oryzae (strain KACC10331 / KXO85): adk (Q5H4A4)
- Xanthomonas oryzae pv. oryzae (strain MAFF 311018): adk (Q2P743)
- Xenopus laevis (African clawed frog): ak2 (Q8AVD3), ak8 (Q5M7G4)
- Xenopus tropicalis (Western clawed frog) (Silurana tropicalis): ak2 (Q28F55), ak8 (Q6P618)
- Xylella fastidiosa (strain 9a5c): adk (Q9PGM3)
- Xylella fastidiosa (strain M12): adk (B0U1U0)
- Xylella fastidiosa (strain M23): adk (B2I757)
- Xylella fastidiosa (strain Temecula1 / ATCC 700964): adk (Q87ES6)
- Yarrowia lipolytica (strain CLIB 122 / E 150) (Yeast) (Candida lipolytica): ADK1 (Q6CG57)
- Yersinia enterocolitica: adk (P43412)
- Yersinia enterocolitica serotype O:8 / biotype 1B (strain NCTC 13174 / 8081): adk (A1JNB1)
- Yersinia pestis: adk (O69172)
- Yersinia pestis (strain Pestoides F): adk (A4TPA4)
- Yersinia pestis bv. Antiqua (strain Angola): adk (A9R0Q7)
- Yersinia pestis bv. Antiqua (strain Antiqua): adk (Q1C4P9)
- Yersinia pestis bv. Antiqua (strain Nepal516): adk (Q1CL27)
- Yersinia pseudotuberculosis serotype I (strain IP32953): adk (Q66DP7)
- Yersinia pseudotuberculosis serotype IB (strain PB1/+): adk (B2K6Z6)
- Yersinia pseudotuberculosis serotype O:1b (strain IP 31758): adk (A7FL86)
- Yersinia pseudotuberculosis serotype O:3 (strain YPIII): adk (B1JHN1)
- Zea mays (Maize): ADK1 (P43188)
- Zymomonas mobilis subsp. mobilis (strain ATCC 31821 / ZM4 / CP4): adk (Q5NQ43)
